Organism: Klebsiella pneumoniae subsp. pneumoniae (strain ATCC 700721 / MGH 78578)

Sub-pathway: D-fructose 6-phosphate from N-acetylneuraminate
Step 3 of 5: N-acetylmannosamine-6-phosphate 2-epimerase, gene nanE (KPN78578_35950), UniProt A6TEN5, EC 5.1.3.9
  an N-acyl-D-mannosamine 6-phosphate => an N-acyl-D-glucosamine 6-phosphate [RHEA:23932]
  aldehydo-N-acetyl-D-mannosamine 6-phosphate => N-acetyl-D-glucosamine 6-phosphate [RHEA:25257]
  Function: Epimerase involved in the degradation of sialic acid. Converts N-acetylmannosamine-6-phosphate (ManNAc-6-P) to N-acetylglucosamine-6-phosphate (GlcNAc-6-P).
  Evidence for the pathway: by sequence model
Step 5 of 5: Glucosamine-6-phosphate deaminase, gene nagB (KPN78578_06810), UniProt A6T6C1, EC 3.5.99.6
  alpha-D-glucosamine 6-phosphate + H2O = beta-D-fructose 6-phosphate + NH4(+) [RHEA:12172]
  Regulation: Allosterically activated by N-acetylglucosamine 6-phosphate (GlcNAc6P).
  Evidence for the pathway: by sequence model

Pathway: N-acetylneuraminate degradation (amino-sugar metabolism) in Klebsiella pneumoniae subsp. pneumoniae (strain ATCC 700721 / MGH 78578).
